Ptger3 (MGI:MGI:97795)
GO-CAM causal activity model. Organism: Mus musculus.

Annotated activities:
- Ptger3 acts causally upstream of or within phospholipase C-activating G protein-coupled receptor signaling pathway [direct assay: PMID 7945376]
- Ptger3 acts causally upstream of or within positive regulation of cytosolic calcium ion concentration [direct assay: PMID 7945376]
- Ptger3 acts causally upstream of or within positive regulation of miRNA transcription (input Mir505) [direct assay: PMID 31544253]
- Ptger3 acts causally upstream of or within adenylate cyclase-modulating G protein-coupled receptor signaling pathway [direct assay: PMID 8381413]
- Ptger3 acts causally upstream of or within fever generation [mutant phenotype: PMID 9751056]
- Ptger3 acts causally upstream of or within positive regulation of urine volume [mutant phenotype: PMID 9843913]
- Ptger3 acts causally upstream of or within bicarbonate transport (occurs in duodenum) [mutant phenotype: PMID 10535876]
- Ptger3 acts causally upstream of or within response to lipopolysaccharide [mutant phenotype: PMID 15834430]
- Ptger3 has prostaglandin E receptor activity [direct assay: PMID 8076637, PMID 8381413]
- Ptger3 has protein binding; input Gnai2 [physical interaction: PMID 8076637]
Other statements:
- Ptger3 (located in plasma membrane) [direct assay: PMID 8223569]